Pathway figure: Leveraging the crosstalk between cGAS-STING and pyroptosis by nanomedicine to enhance antitumor immunity
Paper: Leveraging the crosstalk between cGAS-STING and pyroptosis by nanomedicine to enhance antitumor immunity. Yumin Wang, et al. J Nanobiotechnology. 2026;24(NA). PMC13227771, F24
Automatic matches of the figure's words to Homo sapiens gene names (unchecked): GSDME, CD44, HMGB1, IRF3, CGAS, GZMB

Caption: The schematic illustrates the stepwise mechanism of Mn-HSP in tumor treatment: (A) the synthesis and preparation of the Mn-HSP nanoplatform; (B) its dual action in triggering tumor cell pyroptosis to release antigens and activating the STING pathway to secrete interferons; and (C) the resultant immune activation, whereby dendritic cells (DCs) present antigens to prime cytotoxic T lymphocytes (CTLs), promoting their tumor infiltration and establishing a closed-loop circuit that amplifies the antitumor immune response
